Evolving Roles of Notch Signaling in Cortical Development
Evolving Roles of Notch Signaling in Cortical Development. Fang-Shin Nian, et al. Front Neurosci. 2022;16:844410. PMC9001970, F1

The components and Core Notch Signaling Pathway. (A) The illustration diagram of canonical Notch signal pathway showing the crosstalk between a ligand on the signal sending cells and a receptor on the signal receiving cell triggers the cleavage of Notch receptor to release NICD fragment. Nuclear-translocated NICD fragment interacts with CSL transcription factors to activate the downstream genes. (B) The schematic diagram showing the composition of Notch ligands, Dll1/3/4 and Jag1/2, and receptors, Notch 1–4 in mammals. Arrows indicate four protease cleavage cites on Notch receptors, S1–4. (C) The schematic diagram of different regulatory processes of Notch receptor-ligand interaction. The cell membrane marked in green represent the signal receiving cell.

Text mining of the figure suggests these Homo sapiens genes: JAG2, JAG1, NOTCH4, NOTCH2, NOTCH1, NOTCH3
Text mining of the figure suggests these Mus musculus genes: Jag2, Jag1, Csl, Notch4, Notch2, Notch1, Notch3, Ank
